Data on one enzyme class from the literature (BRENDA)
Reaction: 2-hydroxyadipate + NAD+ = 2-oxoadipate + NADH + H+
Natural substrates and products in Homo sapiens: 2-oxoadipate + NADH -> 2-hydroxyadipate + NAD+ (highly specific) [Suda 1976]
Cofactors in Homo sapiens: NADH [Suda 1976]
Inhibitors (-) in Homo sapiens: NADH (uncompetitive inhibition at high concentrations) [Suda 1976]; oxalate (10% inhibition at 0.5 mM) [Suda 1976]; p-chloromercuribenzoate (slight inhibition at 0.02 mM, combined with 0.26 mM SDS) [Suda 1976]; SDS (slight inhibition at 0.26 mM, combined with 0.02 mM p-chloromercuribenzoate) [Suda 1976]
KM in Homo sapiens: 0.011 mM for NADH [Suda 1976]; 2.6 mM for 2-oxoadipate [Suda 1976]
Source tissue in Homo sapiens: placenta [Suda 1976]
Molecular weight in Homo sapiens: 95000 Da (gel filtration) [Suda 1976]
Storage in Homo sapiens: 4°C, 25 mM potassium phosphate, pH 7.5, 20% glycerol, no decrease of activity for several months [Suda 1976]
Purification in Homo sapiens: near homogeneity, chromatography techniques, electrofocusing [Suda 1976]
Natural substrates and products in Rattus sp.: 2-oxoadipate + NADH <=> 2-hydroxyadipate + NAD+ [Suda 1977]
Cofactors in Rattus sp.: NADH [Suda 1977]
Source tissue in Rattus sp.: brain [Suda 1977]; cardiac muscle (highest activity) [Suda 1977]; kidney [Suda 1977]; leg muscle [Suda 1977]; liver [Suda 1977]; small intestine [Suda 1977]

Enzyme: EC 1.1.1.172: 2-oxoadipate reductase.
Class: Oxidoreductases > Acting on the CH-OH group of donors > With NAD+ or NADP+ as acceptor
Synonyms: 2-ketoadipate reductase, alpha-ketoadipate reductase
Protein in Homo sapiens: studied in [Suda 1976]
Protein in Rattus sp.: studied in [Suda 1977]

References:
[Suda 1976] Suda, T.; Robinson, J.C.; Fjellstedt, T.A. Purification and properties of alpha-ketoadipate reductase, a newly discovered enzyme from human placenta (1976), Arch. Biochem. Biophys., 176, 610-620.
[Suda 1977] Suda, T.; Robinson, J.C.; Fjellstedt, T.A. Subcellular localization and tissue distribution of alpha-ketoadipate reduction and oxidation in the rat (1977), Biochem. Biophys. Res. Commun., 77, 586-591.